One subsystem of OptFlux repository model iYali4, a genome-scale metabolic model of Yarrowia lipolytica CLIB122: 3 reactions and 5 genes.

- hydrogen peroxide_H2O2 + TRX1_C6H9NO2S2R2 => 2 H2O_H2O + TRX1-disulphide in the cytoplasm. hydrogen peroxide reductase (thioredoxin), encoded by YALI0B15125g and YALI0F01496g.
- hydrogen peroxide_H2O2 + TRX1_C6H9NO2S2R2 => 2 H2O_H2O + TRX1-disulphide in the mitochondrion. hydrogen peroxide reductase (thioredoxin), encoded by (YALI0F08195g and YALI0F01496g) or (YALI0E23540g).
- hydrogen peroxide_H2O2 + TRX1_C6H9NO2S2R2 => 2 H2O_H2O + TRX1-disulphide in the peroxisome. hydrogen peroxide reductase (thioredoxin), encoded by YALI0E25091g and YALI0F01496g.

Subsystem: Thioredoxin